Possible Homo sapiens genes, matched automatically to the figure's text: RHO, NLRP3, NLRP1, NAIP, AIM2, NLRC4, IL1B

Caption: Inflammasome activation. Two signals are required for inflammasome activation. The first is “signal 1” or “priming signal”, which acts through NF-κB signaling pathway. The priming signal starts with binding of PAMPs (e.g., LPS) or DAMPs (e.g., heat shock proteins) to TLR, IL-1β to IL-1R, or TNF-α to TNFR (see more details in Table ). Such receptor binding subsequently activates NF-κB signaling pathway by dissociating NF-κB from its inhibitor IκB and translocating NF-κB into the nucleus to upregulate expression of its target genes encoding NLRP3, pro-IL-1β, pro-IL-18, and TNF-α. The second is “signal 2” or “activation signal”, which acts through the induction of PRRs by various PAMPs or DAMPs (see more details in Table ), resulting in recruitment of ASC and pro-caspase-1 to form inflammasome complex with such PRRs. Pro-caspase-1 is then cleaved to caspase-1 that subsequently converts pro-IL-1β and pro-IL-18 to IL-1β and IL-18, respectively, leading to secretion of IL-1β and IL-18. From both signals, the secreted IL-1β and TNF-α can potentiate activation of NF-κB signaling pathway and in turn increase their own production. In addition, caspase-1 cleaves gasdermin D and the N-terminal fragments of gasdermin D cause pyroptosis, an inflammatory form of cell death.
Paper: Exosome-inflammasome crosstalk and their roles in inflammatory responses. Chadanat Noonin, et al. Theranostics. 2021;11(9):4436-4451. PMC7977448, F2
Pathway figure: Inflammasome activation
